# EEF1A lysine methyltransferase 4
KEGG ortholog K22857
Symbol: EEF1AKMT4
EC: 2.1.1.-

[Functional classification]
- KEGG Orthology (KO) > Brite Hierarchies > Protein families: genetic information processing > Translation factors
- Translation factors > Eukaryotic type > Elongation factors > Elongation associated factors

[Genes in model organisms]
- Homo sapiens (human): EEF1AKMT4, EEF1AKMT4-ECE2
- Mus musculus (house mouse): Eef1akmt4, Eef1ece2
- Caenorhabditis elegans (nematode): C17E4.11
- Arabidopsis thaliana (thale cress): AT4G34360
- Rattus norvegicus (rat): Eef1akmt4
- Danio rerio (zebrafish): ece2a
- Oryza sativa japonica (Japanese rice): 4350724

[References]
- Jakobsson ME et al. Methylation of human eukaryotic elongation factor alpha (eEF1A) by a member of a novel protein lysine methyltransferase family modulates mRNA translation. Nucleic Acids Res 45:8239-8254 (2017) PMID:28520920
